Reaction: 3alpha-O-Succinyl-5beta-cholestane-7alpha,12alpha,26-triol + NADP(+) + H2O = 3alpha-O-Succinyl-5beta-cholestane-7alpha,12alpha-diol + O2 + NADPH
Not balanced or not checked.

The same reaction in each source database:
- SABIO-RK: H+ + NADPH + O2 + 3alpha-O-Succinyl-5beta-cholestane-7alpha,12alpha-diol = H2O + NADP+ + 3alpha-O-Succinyl-5beta-cholestane-7alpha,12alpha,26-triol

Names: cholestanetriol 26-monooxygenase
EC numbers: 1.14.15.15 (cholestanetriol 26-monooxygenase)
Source identifiers: SABIO-RK 10471
MetaNetX MNXR129746
